Regulon: ydaO-yuaA regulon
Species: Corynebacterium amycolatum SK46
Database: RegPrecise 3
Biological process: Cell wall metabolism
Regulator family: RF00379
Regulog: ydaO-yuaA - Corynebacteriaceae
Regulator type: RNA regulatory element
Size: 1 genes in 1 operons
Method: comparative genomics reconstruction; positions are relative to the first gene's start codon

Regulated operons:
- COG0791. Element: AGAAAACACAGAGCC... at -194 (score 71.2). Genes: COG0791 (CORAM0001_1133): Cell wall-associated hydrolase, COG0791.
